Reaction: (2'S)-Deoxymyxol 2'-(2,4-di-O-methyl-alpha-L-fucoside) <=> (3R,2'S)-Myxol 2'-(2,4-di-O-methyl-alpha-L-fucoside)
KEGG reaction R07554

Equation:
(2'S)-Deoxymyxol 2'-(2,4-di-O-methyl-alpha-L-fucoside) <=> (3R,2'S)-Myxol 2'-(2,4-di-O-methyl-alpha-L-fucoside)

Compounds:
- (2'S)-Deoxymyxol 2'-(2,4-di-O-methyl-alpha-L-fucoside) (C15935, C48H70O6)
- (3R,2'S)-Myxol 2'-(2,4-di-O-methyl-alpha-L-fucoside) (C15937, C48H70O7)

Substrate-product pairs:
- (2'S)-Deoxymyxol 2'-(2,4-di-O-methyl-alpha-L-fucoside) / (3R,2'S)-Myxol 2'-(2,4-di-O-methyl-alpha-L-fucoside) (RC00478)

Pathways:
- Carotenoid biosynthesis (map00906)

Enzymes:
- (EC 1.14.13.-)

Orthologs:
- beta-carotene hydroxylase (crtR, K02294)

Comment:
- beta-carotene hydroxylase(crtR)
